Kmo: innate immunity interactions
Curated in InnateDB. Organism: Mus musculus.

- Stat4 interacts with Kmo (transcriptional regulation; Kmo dna). chromatin immunoprecipitation array, CD4-positive helper T cell, PMID 19710469